A KEGG ortholog group

Name of this ortholog: something about silencing protein 5
KEGG ortholog K11403
Symbol: SAS5

[Genes in model organisms]
  Saccharomyces cerevisiae (budding yeast): SAS5
